MNXR132295: non-specific serine/threonine protein kinase

Reaction: Arg-Pro-Arg-Thr-Gly-Ser-Phe + ATP = Arg-Pro-Arg-Thr-Gly-Ser-phosphate-Phe + ADP
Not balanced or not checked.
Compounds:
- Arg-Pro-Arg-Thr-Gly-Ser-Phe (MNXM167105; sabiorkM:29302)
- ATP (MNXM3; chebi:30616), C10H12N5O13P3, charge -4, SMILES NC1=NC=NC2=C1N=CN2[C@@H]1O[C@H](COP(=O)([O-])OP(=O)([O-])OP(=O)([O-])[O-])[C@@H](O)[C@H]1O
- Arg-Pro-Arg-Thr-Gly-Ser-phosphate-Phe (MNXM167106; sabiorkM:29301)
- ADP (MNXM40333; chebi:456216), C10H12N5O10P2, charge -3, SMILES NC1=NC=NC2=C1N=CN2[C@@H]1O[C@H](COP(=O)([O-])OP(=O)([O-])[O-])[C@@H](O)[C@H]1O
EC numbers: 2.7.11.1 (non-specific serine/threonine protein kinase)

The same reaction in each source database:
- SABIO-RK 13744: ATP + Arg-Pro-Arg-Thr-Gly-Ser-Phe = ADP + Arg-Pro-Arg-Thr-Gly-Ser-phosphate-Phe
